A biosynthetic gene cluster
Organism: Photorhabdus laumondii subsp. laumondii TTO1 (NCBI taxon 243265)
Biosynthetic class: NRPS, Type I
Locus: NC_005126.1, positions 3124571-3174107
Annotation: completeness unknown, quality questionable.

Genes, in cluster order
PLU_RS13235 (WP_011146892.1; 16367 aa, - strand): non-ribosomal peptide synthetase. predicted role: biosynthetic; domain order AMP-binding - PCP - Condensation_Dual - AMP-binding - PCP - Condensation_LCL - AMP-binding - PCP - Condensation_Dual - AMP-binding - PCP - Condensation_LCL - AMP-binding - PCP - Condensation_Dual - AMP-binding - PCP - Condensation_LCL - AMP-binding - PCP - Condensation_Dual - AMP-binding - PCP - Condensation_Dual - AMP-binding - PCP - Condensation_LCL - AMP-binding - PCP - Condensation_Dual - AMP-binding - PCP - Condensation_LCL - AMP-binding - PCP - Condensation_Dual - AMP-binding - PCP - Condensation_LCL - AMP-binding - PCP - Condensation_Dual - AMP-binding - PCP - Thioesterase

Assembly line
Modules named Unk have no recorded position, so they may be out of order or listed twice.
Module Unk01 on PLU_RS13235 (NRPS type1): adenylation selecting leucine [Structure-based inference [PMID 26118790]]
Module Unk02 on PLU_RS13235 (NRPS type1): adenylation selecting alanine [Structure-based inference [PMID 26118790]]
Module Unk03 on PLU_RS13235 (NRPS type1): adenylation selecting leucine [Structure-based inference [PMID 26118790]]
Module Unk04 on PLU_RS13235 (NRPS type1): adenylation selecting valine [Structure-based inference [PMID 26118790]]
Module Unk05 on PLU_RS13235 (NRPS type1): adenylation selecting tyrosine [Structure-based inference [PMID 26118790]]
Module Unk06 on PLU_RS13235 (NRPS type1): adenylation selecting leucine [Structure-based inference [PMID 26118790]]
Module Unk07 on PLU_RS13235 (NRPS type1): adenylation selecting valine [Structure-based inference [PMID 26118790]]
Module Unk08 on PLU_RS13235 (NRPS type1): adenylation selecting threonine [Structure-based inference [PMID 26118790]]
Module Unk09 on PLU_RS13235 (NRPS type1): adenylation selecting valine [Structure-based inference [PMID 26118790]]
Module Unk10 on PLU_RS13235 (NRPS type1): adenylation selecting leucine [Structure-based inference [PMID 26118790]]
Module Unk11 on PLU_RS13235 (NRPS type1): adenylation selecting valine [Structure-based inference [PMID 26118790]]
Module Unk12 on PLU_RS13235 (NRPS type1): adenylation selecting threonine [Structure-based inference [PMID 26118790]]
Module Unk13 on PLU_RS13235 (NRPS type1): adenylation selecting leucine [Structure-based inference [PMID 26118790]]
Module Unk14 on PLU_RS13235 (NRPS type1): adenylation selecting valine [Structure-based inference [PMID 26118790]]
Module Unk15 on PLU_RS13235 (NRPS type1): adenylation selecting valine [Structure-based inference [PMID 26118790]]

References: PMID 26118790

This cluster makes kolossin (MIBiG BGC0001641).

Compounds
kolossin